Organism: Maridesulfovibrio salexigens (strain ATCC 14822 / DSM 2638 / NCIMB 8403 / VKM B-1763) (Desulfovibrio salexigens)

Sub-pathway: pyridoxine 5'-phosphate from D-erythrose 4-phosphate
Step 5 of 5: Pyridoxine 5'-phosphate synthase, gene pdxJ (Desal_1992), UniProt C6BV77, EC 2.6.99.2
  3-amino-2-oxopropyl phosphate + 1-deoxy-D-xylulose 5-phosphate = pyridoxine 5'-phosphate + phosphate + 2 H2O + H(+) [RHEA:15265]
  Location: Cytoplasm
  Evidence for the pathway: by sequence model

Pathway: pyridoxine 5'-phosphate biosynthesis (cofactor biosynthesis) in Maridesulfovibrio salexigens (strain ATCC 14822 / DSM 2638 / NCIMB 8403 / VKM B-1763) (Desulfovibrio salexigens).
